Sf3b2: innate immunity interactions
Curated in InnateDB. Organism: Mus musculus.

- Complex of 5 interactors (physical association; Clec4e dna). coimmunoprecipitation, T cell, hybridoma cell line, PMID 18776906